# Transferred to 2.6.1.16
EC 5.3.1.19
Class: Isomerases > Intramolecular oxidoreductases > Interconverting aldoses and ketoses, and related compounds

Comment:
Transferred entry: glucosaminephosphate isomerase. Now EC 2.6.1.16, glutamine-fructose-6-phosphate transaminase (isomerizing)

History:
EC 5.3.1.19 created 1972, deleted 1984
